Organism: Homo sapiens
Source: PhosphoSitePlus regulatory sites

Modified sites with a known effect (10):
- S39 phosphorylation: GDRGRRKsRFALFKR | domain Pellino | function: protein degradation; molecular association, regulation; ubiquitination | protein binding: RIPK1 (disrupted); TICAM1 (disrupted); ubiquitin (disrupted) | PMID 33052227
- S76 phosphorylation: ISNKDQHsISYTLSR | domain Pellino | function: ubiquitination; enzymatic activity, induced | PMID 19264966
- S78 phosphorylation: NKDQHSIsYTLSRAQ | domain Pellino | function: ubiquitination; enzymatic activity, induced | PMID 19264966
- T80 phosphorylation: DQHSISYtLSRAQTV | domain Pellino | function: ubiquitination; enzymatic activity, induced | PMID 19264966
- S82 phosphorylation: HSISYTLsRAQTVVV | domain Pellino | function: ubiquitination; enzymatic activity, induced | PMID 19264966
- T86 phosphorylation: YTLSRAQtVVVEYTH | domain Pellino | function: ubiquitination; enzymatic activity, induced | PMID 19264966
- Y154 phosphorylation: PPFTARIyAAGFDSS | domain Pellino | function: ubiquitination; phosphorylation; enzymatic activity, induced | process: carcinogenesis, induced; cell motility, induced | PMID 36841821
- T264 phosphorylation: EGLSHTPtVKHLEAL | function: ubiquitination; enzymatic activity, induced | process: carcinogenesis, induced; cell motility, induced | PMID 36841821
- T288 phosphorylation: QCPVGFNtLAFPSMK | domain Pellino | function: ubiquitination; enzymatic activity, induced | PMID 19264966
- S293 phosphorylation: FNTLAFPsMKRKDVV | domain Pellino | function: ubiquitination; enzymatic activity, induced | PMID 19264966

Protein: PELI1 (pellino E3 ubiquitin protein ligase 1)
Protein type: Adaptor/scaffold; EC 6.3.2.-; EC 6.3.2.19; Ligase; UBIQUITIN LIGASE; Ubiquitin conjugating system; Ubiquitin ligase
UniProt: Q96FA3
